Sterol regulatory element-binding protein Sre1 regulates carotenogenesis in the red yeast Xanthophyllomyces dendrorhous
Sterol regulatory element-binding protein Sre1 regulates carotenogenesis in the red yeast Xanthophyllomyces dendrorhous. Melissa Gómez, et al. J Lipid Res. 2020 Dec;61(12):1658-1674. PMC7707178, F2

Biosynthesis of astaxanthin and ergosterol in X. dendrorhous. The astaxanthin and ergosterol pathways depend on the metabolites produced by the MVA pathway. MVK, mevalonate kinase; PMK, phosphomevalonate kinase; MVD, mevalonate diphosphate decarboxylase; IPP, isopentenyl-pyrophosphate; DMAPP, dimethylallyl-pyrophosphate; FPP, farnesyl-pyrophosphate; GGPP, geranylgeranyl-pyrophosphate. The arrows represent the catalytic step with the corresponding enzyme encoding gene in X. dendrorhous (underlined) or in S. cerevisiae. Genes in red correspond to Sre1 direct targets identified by ChIP-exo in this work (Gene ID in brackets): ERG10 (g1536), acetyl-CoA C-acetyltransferase; HMGS, (g3516); HMGR, (g1377); crtE, GGPP synthase (g5104); crtR (g5928), CPR; ERG1, squalene epoxidase (g3385); ERG25, C-4 methyl sterol oxidase (g602); ERG3, C-5 sterol desaturase (g5794); CYP61, C-22 sterol desaturase (g989). CrtR was included as a redox partner of the P450 monooxygenases Cyp51, Cyp61, and CrtS, and probably of squalene epoxidase (figure adapted from ().

Text mining of the figure suggests these Homo sapiens genes: KLHL27, MVK, MVD
